RHEA:28134: hesperidin 6-O-alpha-L-rhamnosyl-beta-D-glucosidase

Enzyme classification: EC 3.2.1.168, hesperidin 6-O-alpha-L-rhamnosyl-beta-D-glucosidase
Equation: (2S)-hesperidin + H2O = rutinose + (2S)-hesperetin
Left side:
- (2S)-hesperidin [hesperidin]: CHEBI:28775; formula C28H34O15, charge 0; SMILES COc1ccc([C@@H]2CC(=O)c3c(O)cc(O[C@@H]4O[C@H](CO[C@@H]5O[C@@H](C)[C@H](O)[C@@H](O)[C@H]5O)[C@@H](O)[C@H](O)[C@H]4O)cc3O2)cc1O
- H2O [water]: CHEBI:15377; formula H2O, charge 0; SMILES O
Right side:
- rutinose: CHEBI:27522; formula C12H22O10, charge 0; SMILES C[C@@H]1O[C@@H](OC[C@H]2O[C@@H](O)[C@H](O)[C@@H](O)[C@@H]2O)[C@H](O)[C@H](O)[C@H]1O
- (2S)-hesperetin [hesperetin]: CHEBI:28230; formula C16H14O6, charge 0; SMILES COc1ccc([C@@H]2CC(=O)c3c(O)cc(O)cc3O2)cc1O
Reaction SMILES (left to right): COC1=C(O)C=C([C@@H]2CC(=O)C3=C(C=C(O[C@@H]4O[C@H](CO[C@@H]5O[C@@H](C)[C@H](O)[C@@H](O)[C@H]5O)[C@@H](O)[C@H](O)[C@H]4O)C=C3O)O2)C=C1.[H]O[H]>>C[C@@H]1O[C@@H](OC[C@H]2O[C@@H](O)[C@H](O)[C@@H](O)[C@@H]2O)[C@H](O)[C@H](O)[C@H]1O.COC1=C(O)C=C([C@@H]2CC(=O)C3=C(C=C(O)C=C3O)O2)C=C1
Status: approved, chemically balanced.
Cross-references: MetaCyc RXN-11759; KEGG R09534

Literature: PMID:20358178
